Reaction: H+ + NADPH + O2 + 24-Oxo-25-hydroxyvitamin D3 <-> H2O + NADP+ + 1alpha,25-Dihydroxy-24-oxovitamin D3 (SABIO-RK)

Mus musculus: calcidiol 1-monooxygenase (EC 1.14.15.18), Cyp27b1 (O35084). Source: Enzymatic properties of mouse 25-hydroxyvitamin D3 1 alpha-hydroxylase expressed in Escherichia coli (PMID 10092858).
  24-Oxo-25-hydroxyvitamin D3 + H+ + NADPH + O2 => H2O + NADP+ + 1alpha,25-Dihydroxy-24-oxovitamin D3; tissue kidney